# spoIIID regulon

Organism: Bacillus subtilis subsp. subtilis str. 168
Source: Abasy Atlas

Activated targets (25):
- yheC (BSU09780), endospore coat-associated protein YheC: weak evidence
- yheD (BSU09770), endospore coat-associated protein YheD: weak evidence
- gerE (BSU28410), spore germination protein GerE: weak evidence
- cotJA (BSU06890), spore coat associated protein CotJA: weak evidence
- ylbO (BSU15090), hypothetical protein: weak evidence
- BSU25760, pseudo: weak evidence
- BSU26390, pseudo: weak evidence
- cotJC (BSU06910), spore coat peptide assembly protein CotJC: weak evidence
- G8J2-20: weak evidence
- cse15 (BSU14250), spore protein cse15: weak evidence
- yesK (BSU06930), hypothetical protein: weak evidence
- yesJ (BSU06920), N-acetyltransferase YesJ: weak evidence
- spoVK (BSU17420), stage V sporulation protein K: weak evidence
- cotJB (BSU06900), spore coat protein CotJB: weak evidence
- cisA (BSU25770), site-specific DNA recombinase; skin element: weak evidence
- cotW (BSU11770), spore coat protein W: weak evidence
- cotT (BSU12090), spore coat protein: weak evidence
- cotV (BSU11780), spore coat protein V: weak evidence
- cotX (BSU11760), spore coat protein X: weak evidence
- cotF (BSU40530), spore coat protein F: weak evidence
- cotB (BSU36050), spore coat protein B: weak evidence
- spoVM (BSU15810), stage V sporulation protein M: weak evidence
- ywrJ (BSU36040), hypothetical protein: weak evidence
- cwlJ (BSU02600), cell wall hydrolase CwlJ: weak evidence
- cotH (BSU36060), inner spore coat protein H: weak evidence

Repressed targets (42):
- bofA (BSU00230), sigma-K factor-processing regulator BofA: weak evidence
- gerM (BSU28380), spore germination protein GerM: weak evidence
- spoIVFA (BSU27980), stage IV sporulation protein FA: weak evidence
- yrzE (BSU27690), membrane protein: weak evidence
- spoIIIAF (BSU24380), stage III sporulation protein AF: weak evidence
- murG (BSU15220), UDP-N-acetylglucosamine--N-acetylmuramyl- (pentapeptide) pyrophosphoryl-undecaprenol N-acetylglucosamine transferase: weak evidence
- yqhV (BSU24440), hypothetical protein: weak evidence
- mraY (BSU15190), phospho-n-acetylmuramoyl-pentapeptide- transferase: weak evidence
- spoIVA (BSU22800), stage IV sporulation protein A: weak evidence
- murB (BSU15230), UDP-N-acetylenolpyruvoylglucosamine reductase: weak evidence
- spoIIIAC (BSU24410), stage III sporulation protein AC: weak evidence
- murD (BSU15200), UDP-N-acetylmuramoylalanine--D-glutamate ligase: weak evidence
- murE (BSU15180), UDP-N-acetylmuramoyl-L-alanyl-D-glutamate--2, 6-diaminopimelate ligase: weak evidence
- ylmC (BSU15360), hypothetical protein: weak evidence
- yaaH (BSU00160), spore germination protein YaaH: weak evidence
- ypjB (BSU22520), hypothetical protein: weak evidence
- cotC (BSU17700), spore coat protein C: weak evidence
- spoIID (BSU36750), stage II sporulation protein D: weak evidence
- sbp (BSU15270), small basic protein: weak evidence
- divIB (BSU15240), cell division protein DivIB: weak evidence
- spoVD (BSU15170), stage V sporulation protein D: weak evidence
- ylxW (BSU15250), hypothetical protein: weak evidence
- spoIVFB (BSU27970), stage IV sporulation protein FB: weak evidence
- ylxX (BSU15260), hypothetical protein: weak evidence
- spoVE (BSU15210), stage V sporulation protein E: weak evidence
- spoIIIAH (BSU24360), stage III sporulation protein AH: weak evidence
- yhaX (BSU09830), hydrolase: weak evidence
- yqfZ (BSU25060), hypothetical protein: weak evidence
- yugU (BSU31280), hypothetical protein: weak evidence
- spoIIIAB (BSU24420), stage III sporulation protein AB: weak evidence
- ylbJ (BSU15030), sporulation integral membrane protein YlbJ: weak evidence
- spoIIIAD (BSU24400), stage III sporulation protein AD: weak evidence
- spoIIIAE (BSU24390), stage III sporulation protein AE: weak evidence
- spoIIIAG (BSU24370), stage III sporulation protein AG: weak evidence
- pdaB (BSU01570), polysaccharide deacetylase involved in sporulation: weak evidence
- cotD (BSU22200), spore coat protein D: weak evidence
- yuzH (BSU31279), hypothetical protein: weak evidence
- spoIIIAA (BSU24430), stage III sporulation protein AA: weak evidence
- yqfD (BSU25350), hypothetical protein: weak evidence
- spoVB (BSU27670), stage V sporulation protein B: weak evidence
- ispG (BSU25070), 4-hydroxy-3-methylbut-2-en-1-yl diphosphate synthase: weak evidence
- yqfC (BSU25360), hypothetical protein: weak evidence

Regulator gene: BSU36420, transcriptional regulator (stage III sporulation)
